ZFP90 (ZFP90 zinc finger protein)
Homo sapiens, CollecTRI2

Regulator class: DNA-binding transcription factor
Content: signed links from curated resources and from text mining of abstracts (ExTRI2); counts in brackets are statements of an increase or a decrease

Activated targets (2):
- CSN3 (casein kappa): ExTRI2; PMID 10788486
- NPPB (natriuretic peptide B): ExTRI2; PMID 21284946

Repressed targets (1):
- REST (RE1 silencing transcription factor): ExTRI2; PMID 21284946

Targets with no sign in the literature, given a positive sign by the database's default rules (4):
- IFNG (interferon gamma): IntAct; PMID 23543754
- HOXA9 (homeobox A9): ExTRI2; PMID 29880802
- BMP4 (bone morphogenetic protein 4): ExTRI2; PMID 31641208
- FOXP3 (forkhead box P3): ExTRI2; PMID 23543754
